Relations of Homo sapiens BARD1 in Comparative Toxicogenomics Database, through Pathway Commons
Gene-to-gene relations here were derived automatically, often by joining two papers through a shared chemical. They need not mean that one gene acts on the other.

BARD1 has its expression controlled by CYP3A4 [PMID 33884520].
BARD1 is affected by (+)-catechin [PMID 24763279]; (-)-demecolcine [PMID 23649840]; 2,2',5,5'-tetrachlorobiphenyl [PMID 36804509]; 2,3,7,8-tetrachlorodibenzodioxine [PMID 21570461, 22574217]; 3,3',4,4',5-pentachlorobiphenyl [PMID 29947894]; 4-hydroxyphenyl retinamide [PMID 16570282]; Copper [PMID 20971185]; Enterolactone [PMID 19167446]; FR900359 [PMID 37730182]; Lactic Acid [PMID 30851411]; Resveratrol [PMID 19167446]; Selenium [PMID 19244175]; Silver [PMID 26014281]; Vincristine [PMID 23649840]; Vitamin E [PMID 19244175]; aflatoxin B1 [PMID 20106945, 22100608, 23630614, 25378103]; aristolochic acid A [PMID 33212167]; azathioprine [PMID 22623647]; benzo[a]pyrene [PMID 20064835, 27901495, 32234424]; benzo[a]pyrene diol epoxide I [PMID 19150397, 20382639]; bicalutamide [PMID 15638997]; bis(2-chloroethyl) sulfide [PMID 33491125]; bisphenol A [PMID 22576693, 25181051, 29275510, 32145629]; cadmium dichloride [PMID 12160620]; caffeine [PMID 35688186].
BARD1 is affected by calcitriol [PMID 21592394]; carbamazepine [PMID 24752500]; cisplatin [PMID 27392435, 27594783]; copper(II) oxide [PMID 22077320]; copper(II) sulfate [PMID 19549813]; coumestrol [PMID 19167446]; cyclosporin A [PMID 20106945, 21632981, 25562108]; daunorubicin [PMID 12656675]; diclofenac [PMID 24752500]; doxorubicin [PMID 27181935, 36634904]; formaldehyde [PMID 23649840]; gallic acid [PMID 34408198]; methyl methanesulfonate [PMID 23649840]; methylmercury chloride [PMID 28001369]; palbociclib [PMID 22869556, 28620137]; piroxicam [PMID 21858171]; propanal [PMID 26079696]; rotenone [PMID 18191903]; tamoxifen [PMID 15590111]; temozolomide [PMID 31758290]; testosterone [PMID 21592394]; titanium dioxide [PMID 23825117]; valproic acid [PMID 15901671, 23179753, 25979313, 28001369, 29154799].